Reaction: ATP + D-Hexose <-> ADP + D-Hexose 6-phosphate (SABIO-RK)

Saccharomyces cerevisiae: hexokinase (EC 2.7.1.1).
  - ATP + D-Hexose => ADP + D-Hexose 6-phosphate; rate law Michaelis-Menten; pH 8, 22 °C; Km(ATP) 0.00043 M, concentration(ATP) 0 to 0.0043 M
Saccharomyces cerevisiae: hexokinase (EC 2.7.1.1). Source: Sensitivity of yeast glycolytic enzymes to chloroquine (PMID 2845878).
  - ATP + D-Hexose => D-Hexose 6-phosphate + ADP; inhibited by Chloroquine; rate law Competitive inhibition; pH 7.6; concentration(ATP) 1.6e-05 to 9e-05 M, concentration(Chloroquine) 0 to 0.01 M, Ki(Chloroquine) 0.0122 M, Km(ATP) 9e-05 M